Pathway figure: The putative functional organization of Ras and Rap1 by the TCR-CD4-CD45 interacting complex
Paper: Combinatorial Effect of T-Cell Receptor Ligation and CD45 Isoform Expression on the Signaling Contribution  of the Small GTPases Ras and Rap1. Jan Czyzyk, et al. Mol Cell Biol. 2000 Dec;20(23):8740-8747. PMC86498, F7

Caption: Model of the putative functional organization of Ras and Rap1 by the TCR-CD4-CD45 interacting complex. Low-molecular-weight isoforms of CD45 (RO) efficiently interact with the TCR, thereby increasing the amplitude of the TCR effector signals. Under these conditions, stimulation of the TCR-CD4 complex with the high-affinity ligand (e.g., MAb 3D3) delivers a strong signal which involves Rap1 primarily in the negative regulation of Ras effector functions. In contrast, stimulation of the TCR with intermediate-to-low-affinity ligands (e.g., MAb 5A) fails to recruit CD4 and, in the presence of the high-molecular-weight isoform of CD45 (ABC), generates a signal that is below the threshold required for the negative regulation of Ras by Rap1 yet is sufficient to positively engage Rap1 toward the Ras-MAP kinase signaling pathway.
